Regulog: PhnR - Pseudomonadaceae
Species: Pseudomonadaceae
Database: RegPrecise 3
Biological process: Phosphonate utilization; 2-aminoethylphosphonate utilization
Regulator family: GntR/Others
Regulator type: Transcription factor
Regulation mode: repressor
Genomes: Pseudomonas putida KT2440 (7 genes); Pseudomonas aeruginosa PAO1 (14 genes); Pseudomonas fluorescens Pf-5 (7 genes); Pseudomonas syringae pv. tomato str. DC3000 (7 genes); Pseudomonas entomophila L48 (7 genes); Pseudomonas mendocina ymp (8 genes)
Most common sites: TGGACTAGTCCA, TGGTCTAGGTCA, TGACCTAGACCA, TGGTCTAGATCA, TGGACTAGACCA, TGGTCTAGTCCA

Regulated gene orthologs, most conserved first:
- phnR (2-aminoethylphosphonate uptake and metabolism regulator, GntR family): 6 of 6 genomes (PP1727, PA3249, PFL_4386, PSPTO3877, PSEEN1439, Pmen_1333)
- phnS (2-aminoethylphosphonate ABC transporter, periplasmic binding component (TC 3.A.1.9.1)): 6 of 6 genomes (PP1726, PA3250, PFL_4387, PSPTO3878, PSEEN1438, Pmen_1332)
- PF01663 (type I phosphodiesterase): 6 of 6 genomes (PP1725, PA3251, PFL_4388, PSPTO3879, PSEEN1437, Pmen_1331)
- phnU (2-aminoethylphosphonate ABC transporter, permease protein I (TC 3.A.1.9.1)): 6 of 6 genomes (PP1724, PA3252, PFL_4389, PSPTO3880, PSEEN1436, Pmen_1330)
- phnV (2-aminoethylphosphonate ABC transporter, permease protein II (TC 3.A.1.9.1)): 6 of 6 genomes (PP1723, PA3253, PFL_4390, PSPTO3881, PSEEN1435, Pmen_1329)
- phnT (2-aminoethylphosphonate ABC transporter, ATP-binding protein (TC 3.A.1.9.1)): 6 of 6 genomes (PP1722, PA3254, PFL_4391, PSPTO3882, PSEEN1434, Pmen_1328)
- COG0560 (Phosphoserine phosphatase (EC 3.1.3.3)): 6 of 6 genomes (PP1721, PA3255, PFL_4392, PSPTO3883, PSEEN1433, Pmen_1327)
- phnX (Phosphonoacetaldehyde hydrolase (EC 3.11.1.1)): 2 of 6 genomes (PA2803, Pmen_1925)
- phnR3 (2-aminoethylphosphonate uptake and metabolism regulator, GntR family): 1 of 6 genomes (PA2802)
- COG4341 (COG4341: Predicted HD phosphohydrolase): 1 of 6 genomes (PA2804)
- phnR2 (2-aminoethylphosphonate uptake and metabolism regulator, GntR family): 1 of 6 genomes (PA1142)
